Tetracycline biosynthesis

ModelSEED model template for mycobacteria. Each reaction is followed by the functional roles that bring it into a model.

Nonaketamide tricyclic intermediate => Nonaketamide monocyclic intermediate (rxn16050; gapfilling)
Nonaketamide tricyclic intermediate <=> Pretetramid (rxn16058; gapfilling)
S-Adenosyl-L-methionine + Pretetramid => S-Adenosyl-homocysteine + H+ + 6-Methylpretetramide (rxn16051; gapfilling)
NADPH + O2 + H+ + 6-Methylpretetramide <=> H2O + NADP + 4-Hydroxy-6-methylpretetramide (rxn14053; gapfilling)
2 S-Adenosyl-L-methionine + 4-Dedimethyl-6-dehydro-anhydrotetracycline => 2 S-Adenosyl-homocysteine + 2 H+ + Anhydrotetracycline (rxn16053; gapfilling)
NADPH + O2 + H+ + Anhydrotetracycline <=> H2O + NADP + 12-Dehydrotetracycline (rxn02851; conditional)
NADPH + H+ + 12-Dehydrotetracycline <=> NADP + Tetracycline (rxn03758; gapfilling)
H2O + ATP + L-Glutamine + Malonyl-CoA => PPi + AMP + L-Glutamate + H+ + Malonamoyl-CoA (rxn16057; gapfilling)
4-Dedimethyl-6-dehydro-anhydrotetracycline => 4-Dedimethylamino-4-oxo-anhydrotetracycline (rxn16059; gapfilling)
4-Aminoanhydrochlortetracycline => 4-Dedimethylamine-4-oxo-anhydro-7-Cl-tetracycline (rxn16061; gapfilling)
2 S-Adenosyl-L-methionine + 4-Aminoanhydrochlortetracycline => 2 S-Adenosyl-homocysteine + 2 H+ + Anhydrochlortetracycline (rxn16062; gapfilling)
NADPH + O2 + H+ + Anhydrochlortetracycline => H2O + NADP + 5a,11a-Dehydrochlortetracycline (rxn16055; gapfilling)
NADPH + 5a,11a-Dehydrochlortetracycline <=> NADP + Chlortetracycline (rxn16056; gapfilling)
2 NADPH + 2 O2 + 2 H+ + 6-Methylpretetramide => 2 H2O + 2 NADP + 4-Dedimethylamino-4-oxo-anhydrotetracycline (rxn16052; gapfilling)
NADPH + H+ + 5a,11a-Dehydrooxytetracycline <=> NADP + Oxytetracycline (rxn16054; gapfilling)
12-Dehydrotetracycline => 5a,11a-Dehydrooxytetracycline (rxn16060; gapfilling)